MNXR107603: coniferyl alcohol:NADP+ oxidoreductase

Reaction: H(+) (MNXM1) + NADPH (MNXM738702) + (E)-coniferaldehyde (MNXM858) = NADP(+) (MNXM5) + (E)-coniferol (MNXM880)
Mass and charge balanced.
Compounds:
- H(+) (MNXM1; mnx:PROTON), H, charge 1, SMILES [H+]
- NADPH (MNXM738702; chebi:57783), C21H26N7O17P3, charge -4, SMILES NC(=O)C1=CN([C@@H]2O[C@H](COP(=O)([O-])OP(=O)([O-])OC[C@H]3O[C@@H](N4C=NC5=C4N=CN=C5N)[C@H](OP(=O)([O-])[O-])[C@@H]3O)[C@@H](O)[C@H]2O)C=CC1
- (E)-coniferaldehyde (MNXM858; chebi:16547), C10H10O3, charge 0, SMILES COC1=CC(/C=C/C=O)=CC=C1O
- NADP(+) (MNXM5; chebi:58349), C21H25N7O17P3, charge -3, SMILES NC(=O)C1=CC=C[N+]([C@@H]2O[C@H](COP(=O)([O-])OP(=O)([O-])OC[C@H]3O[C@@H](N4C=NC5=C4N=CN=C5N)[C@H](OP(=O)([O-])[O-])[C@@H]3O)[C@@H](O)[C@H]2O)=C1
- (E)-coniferol (MNXM880; chebi:17745), C10H12O3, charge 0, SMILES COC1=CC(/C=C/CO)=CC=C1O
EC numbers: 1.1.1.194 (coniferyl-alcohol dehydrogenase); 1.1.1.195 (cinnamyl-alcohol dehydrogenase); 1.1.1.2 (alcohol dehydrogenase (NADP(+)))

The same reaction in each source database:
- KEGG R02593 (coniferyl alcohol:NADP+ oxidoreductase): Coniferyl alcohol + NADP+ <=> Coniferyl aldehyde + NADPH + H+
- MetaCyc RXN-2602: coniferyl alcohol + NADP+ <=> coniferaldehyde + NADPH + H+
- Rhea 22444: (E)-coniferol + NADP(+) = (E)-coniferaldehyde + NADPH + H(+)
- SABIO-RK 2499: NADP+ + Coniferyl alcohol = H+ + NADPH + Coniferaldehyde
- ModelSEED rxn01887 (coniferyl alcohol:NADP+ oxidoreductase; R02593): NADP + Coniferol = NADPH + H+ + Ferulaldehyde
